OptFlux repository model iJK849: Reactions with no subsystem
Organism: an organism that the file does not name
360 reactions.

reaction | equation | compartment | EC | gene rule | PMID
Water transport | H2O [compartment p] ⇌ H2O [cytosol] | several | - | - | -
T_H2O_UP | H2O [compartment p] ⇌ H2O [thylakoid lumen] | several | - | - | -
Chloroplast ATP synthase | ADP C10H12N5O10P2 [compartment p] + 4 H+ [thylakoid lumen] + Phosphate [compartment p] ⇌ ATP C10H12N5O13P3 [compartment p] + 3 H+ [compartment p] + H2O [thylakoid lumen] | several | - | - | -
T_O2_UP | O2 [thylakoid lumen] ⇌ O2 [compartment p] | several | - | - | -
O2_CM | O2 [cytosol] ⇌ O2 [mitochondrion] | several | - | - | -
O2_CP | O2 [cytosol] ⇌ O2 [compartment p] | several | - | - | -
Non-growth associated ATP maintenance | ATP C10H12N5O13P3 + H2O → ADP C10H12N5O10P2 + Phosphate + H+ | cytosol | - | - | -
ATP Pyrophosphatase | ATP C10H12N5O13P3 + H2O → AMP C10H12N5O7P + Diphosphate + 2 H+ | cytosol | - | - | -
NADH Dehydrogenase | NADH + q → NAD+ + qh2 | compartment p | - | - | -
transhydrogenase | NADPH + NAD+ ⇌ NADP+ + NADH | cytosol | - | - | -
bicarbonate transfer | hco3 [cytosol] → hco3 [compartment p] | several | - | - | -
carbonic anhydrase | hco3 ⇌ CO2 + H2O | compartment p | - | - | -
T_HCO3_CM | hco3 [cytosol] ⇌ hco3 [mitochondrion] | several | - | - | -
H transport | H+ [cytosol] ⇌ H+ [compartment p] | several | - | - | -
T_THR_CM | thr [cytosol] ⇌ thr [mitochondrion] | several | - | - | -
T_ACETSER_CM | acetser [cytosol] ⇌ acetser [mitochondrion] | several | - | - | -
CYSTS_M | acetser + h2s → cys + acet | mitochondrion | - | - | -
acetate transport | acet [cytosol] ⇌ acet [mitochondrion] | several | - | - | -
SUCHOM | suchom + cys ⇌ suc + cysth | mitochondrion | - | - | -
T_CYSTH_CM | cysth [mitochondrion] ⇌ cysth [cytosol] | several | - | - | -
HMCYS | cysth + H2O ⇌ Ammonia + pyr + homocys | cytosol | - | - | -
T_HOMOCYS | homocys [cytosol] ⇌ homocys [mitochondrion] | several | - | - | -
cystathionine beta-synthase | ser + homocys ⇌ cysth + H2O | cytosol | - | - | -
cysteine lyase | cysth ⇌ cys + 2ab2e | cytosol | - | - | -
cysteine lyase | 2ab2e + H2O → 2oxobut + Ammonia | cytosol | - | - | -
T_2OXOBUT | 2oxobut [cytosol] ⇌ 2oxobut [mitochondrion] | several | - | - | -
Cystathione synthase | suchom + H2O ⇌ 2oxobut + suc + Ammonia | mitochondrion | - | - | -
T_SUC | suc [cytosol] + Phosphate [mitochondrion] ⇌ suc [mitochondrion] + Phosphate [cytosol] | several | - | - | -
T_SUCFUM | fum [cytosol] + suc [mitochondrion] ⇌ fum [mitochondrion] + suc [cytosol] | several | - | - | -
T_SUC_CP | suc [cytosol] ⇌ suc [compartment p] | several | - | - | -
T_SUC_XM | suc [compartment x] ⇌ suc [mitochondrion] | several | - | - | -
CYS3 | homos ⇌ Ammonia + 2oxobut | cytosol | - | - | -
T_CYS_CP | cys [cytosol] ⇌ cys [compartment p] | several | - | - | -
T_CYS_CM | cys [cytosol] ⇌ cys [mitochondrion] | several | - | - | -
ACETHOMS | acethomser + cys → cysth + acet | mitochondrion | - | - | -
CYS2 | cys + H2O → Ammonia + pyr + h2s | cytosol | - | - | -
T_H2S_MC | h2s [cytosol] ⇌ h2s [mitochondrion] | several | - | - | -
Cystathione synthase | suchom + h2s → homocys + suc | mitochondrion | - | - | -
ACETHCYS | acethomser + h2s → acet + homocys | cytosol | - | - | -
acetyl-CoA synthetase | acet + ATP C10H12N5O13P3 + CoA → acca + AMP C10H12N5O7P + Diphosphate | cytosol | - | - | -
DILIPOAT | CoA + aclipoE ⇌ acca + dilipoE | cytosol | - | - | -
phosphate acetyltransferase | Phosphate + acca ⇌ CoA + acetylp | cytosol | - | - | -
acetate kinase | acetylp + ADP C10H12N5O10P2 + H+ → acet + ATP C10H12N5O13P3 | cytosol | - | - | -
acetate transport | acet [cytosol] ⇌ acet [compartment p] | several | - | - | -
acetyl-CoA synthetase | acet + CoA + ATP C10H12N5O13P3 ⇌ acca + AMP C10H12N5O7P + Diphosphate | compartment p | 6.2.1.17 | - | -
Fas bacterial type | acca + acp → acetylacp + CoA | compartment p | - | - | -
fabB | acetylacp + malonylacp → aaacp + CO2 + acp | compartment p | - | - | -
beta-ketoacyl-ACP reductase | aaacp + NADPH + H+ → NADP+ + hbacp | compartment p | - | - | -
beta-hydroxyacyl-ACP dehydratase | hbacp → H2O + beacp | compartment p | - | - | -
enoyl-[acyl-carrier protein] reductase | beacp + NADH + H+ → Butyryl acyl carrier protein + NAD+ | compartment p | - | - | -
OHACP | Butyryl acyl carrier protein + malonylacp → CO2 + acp + ohacp | compartment p | - | - | -
FabD | mcoa + acp → CoA + malonylacp | compartment p | - | - | -
OOACP | Hexanoyl acyl carrier protein + malonylacp → ooacp + CO2 + acp | compartment p | - | - | -
EX_ACYLP | acp [compartment p] ⇌ acp [cytosol] | several | - | - | -
APOCOA | acp + H2O → Pantetheine 4'-phosphate + apoacp | cytosol | - | - | -
HYOACP | ooacp + NADPH + H+ → NADP+ + hyoacp | compartment p | - | - | -
TU2EACP | hyoacp → H2O + to2eacp | compartment p | - | - | -
OCACP | to2eacp + NADH + H+ → ocacp + NAD+ | compartment p | - | - | -
ODACP | ocacp + malonylacp → CO2 + acp + odacp | compartment p | - | - | -
HDACP | odacp + NADPH → NADP+ + hdacp | compartment p | - | - | -
TD2EACP | hdacp → td2eacp + H2O | compartment p | - | - | -
DECACP | td2eacp + NADH + H+ → NAD+ + Decanoyl acyl carrier protein | compartment p | - | - | -
OXDOACP | Decanoyl acyl carrier protein + malonylacp → CO2 + acp + oxdoacp | compartment p | - | - | -
HYDDACP | oxdoacp + NADPH + H+ → NADP+ + hyddacp | compartment p | - | - | -
DD2EACP | hyddacp → H2O + dd2eacp | compartment p | - | - | -
DDACP | dd2eacp + NADH + H+ → NAD+ + ddacp | compartment p | - | - | -
OTDACP | ddacp + malonylacp → CO2 + acp + otdacp | compartment p | - | - | -
HTDACP | otdacp + NADPH + H+ → NADP+ + htdacp | compartment p | - | - | -
TT2EACP | htdacp → tt2eacp + H2O | compartment p | - | - | -
TDACP | tt2eacp + NADH + H+ → NAD+ + tdacp | compartment p | - | - | -
OHDACP | tdacp + malonylacp → ohdacp + CO2 + acp | compartment p | - | - | -
HPACP | ohdacp + NADPH + H+ → NADP+ + hpacp | compartment p | - | - | -
TH2EACP | hpacp → H2O + th2eacp | compartment p | - | - | -
HDEACACP | th2eacp + NADH + H+ → NAD+ + hdeacacp | compartment p | - | - | -
OSTACP | hdeacacp + malonylacp → CO2 + acp + ostacp | compartment p | - | - | -
HOTDACP | ostacp + NADPH + H+ → NADP+ + hotdacp | compartment p | - | - | -
TOD2EACP | hotdacp → H2O + tod2eacp | compartment p | - | - | -
ODECACP | tod2eacp + NADH + H+ → NAD+ + odecacp | compartment p | - | - | -
PALM | hdeacacp + H2O → acp + palm | compartment p | - | - | -
MYR | tdacp + H2O → acp + myr | compartment p | - | - | -
MYRCOA | myr + CoA + ATP C10H12N5O13P3 ⇌ myrcoa + AMP C10H12N5O7P + Diphosphate | compartment p | - | - | -
HHACP | ohacp + NADPH + H+ → NADP+ + hhacp | compartment p | - | - | -
THACP | hhacp → H2O + thacp | compartment p | - | - | -
HEXACP | thacp + NADH + H+ → Hexanoyl acyl carrier protein + NAD+ | compartment p | - | - | -
AGAS_P | acca + glu → CoA + actylglutmt | compartment p | - | - | -
O-acetylhomoserine (thiol)-lyase | metthiol + acethomser ⇌ acet + met | cytosol | - | - | -
ADLMET_M | ATP C10H12N5O13P3 + met + H2O → Phosphate + Diphosphate + adlmet + H+ | cytosol | - | - | -
S-Adenosyl-L-methionine transfer | adlmet [cytosol] ⇌ adlmet [compartment p] | several | - | - | -
Amino acids | 0.02 his + 0.07 arg + 0.15 ala + 0.12 asp + 0.14 glu + 0.51 gln + 0.1 pro + 0.01 trp + 0.11 ser + 0.15 gly + 0.07 lys + 0.09 thr + 0.08 asn + 0.09 val + 0.11 leu + 0.07 ile + 0.01 cys + 0.02 met + 0.04 tyr + 0.08 phnyala + 0.02 orn → aa | cytosol | - | - | -
Includes growth-associated ATP maintenance | aa [cytosol] + 0.0056 chla [compartment p] + lipid [cytosol] + 0.15 chrys [cytosol] + 0.000903 DNA [cytosol] + 0.001 rna [cytosol] + 29.89 ATP C10H12N5O13P3 [cytosol] + 29.89 H2O [cytosol] → 29.89 ADP C10H12N5O10P2 [cytosol] + 29.89 Phosphate [cytosol] + 29.89 H+ [cytosol] | several | - | - | -
AGAS | acca + glu → CoA + actylglutmt | cytosol | - | - | -
ARGB | actylglutmt + ATP C10H12N5O13P3 → ADP C10H12N5O10P2 + actylglutmylp | cytosol | - | - | -
ARGC | actylglutmylp + NADPH + H+ → Phosphate + NADP+ + actylgsem | cytosol | - | - | -
1;2-dihydroxy-3-keto-5-methylthiopentene dioxygenase | actylgsem + glu → oxoglut + actorn | cytosol | 1.13.11.54 | - | -
Glutamate/AKG transporter | oxoglut [cytosol] + glu [compartment p] ⇌ glu [cytosol] + oxoglut [compartment p] | several | - | - | -
glutamyl-tRNA synthetase | TRNA (Glu) + glu + ATP C10H12N5O13P3 → Diphosphate + AMP C10H12N5O7P + L-Glutamyl-tRNA(Glu) | cytosol | - | - | -
T_GLUTRNA | L-Glutamyl-tRNA(Glu) [cytosol] ⇌ L-Glutamyl-tRNA(Glu) [compartment p] | several | - | - | -
T_GLU_MC | glu [cytosol] ⇌ glu [mitochondrion] | several | - | - | -
Aspartate/glutamate shuttle | glu [cytosol] + asp [mitochondrion] ⇌ glu [mitochondrion] + asp [cytosol] | several | - | - | -
T_ASP_CP | asp [cytosol] + ATP C10H12N5O13P3 [cytosol] → asp [compartment p] + ADP C10H12N5O10P2 [cytosol] + Phosphate [cytosol] | several | - | - | -
T_ASP_PC | asp [compartment p] + ATP C10H12N5O13P3 [cytosol] → asp [cytosol] + ADP C10H12N5O10P2 [cytosol] + Phosphate [cytosol] | several | - | - | -
argininosuccinate synthase | ATP C10H12N5O13P3 + citl + asp → AMP C10H12N5O7P + Diphosphate + N(omega)-(L-Arginino)succinate | cytosol | - | - | -
aspartate--ammonia ligase | ATP C10H12N5O13P3 + asp + Ammonia → AMP C10H12N5O7P + Diphosphate + asn + H+ | cytosol | - | - | -
T_ASN_CP | asn [compartment p] ⇌ asn [cytosol] | several | - | - | -
asparaginase | asn + H2O → asp + Ammonia + H+ | cytosol | - | - | -
GOT_P | oxaloacet + glu ⇌ asp + oxoglut | compartment p | - | - | -
2-Oxoglutarate dehydrogenase complex | oxoglut + CoA + NAD+ ⇌ Succinyl-CoA + CO2 + NADH + H+ | compartment p | - | - | -
PHNYALA_P | glu + phnypyr ⇌ phnyala + oxoglut | compartment p | - | - | -
tyrosine aminotransferase | tyr + oxoglut → glu + hyppyr | compartment p | - | - | -
GGTP | glut + H2O ⇌ glu + cysgly | compartment p | - | - | -
TYRAT_P | meth2o + glu → met + oxoglut | compartment p | - | - | -
4-Hydroxyphenylpyruvate exchange | hyppyr [compartment p] ⇌ hyppyr [cytosol] | several | - | - | -
HYPPYR | prephte + NAD+ ⇌ hyppyr + CO2 + NADH | cytosol | - | - | -
ornithine aminotransferase | orn + oxoglut ⇌ glu5 + glu | mitochondrion | - | - | -
L-ornithine:2-oxoglutarate aminotransferase | glu5 ⇌ p5c + H2O | mitochondrion | - | - | -
(S)-1-pyrroline-5-carboxylate:NADP+ oxidoreductase | p5c + NADP+ + 2 H2O → glu + NADPH + H+ | mitochondrion | - | - | -
AGAS_M | acca + glu → CoA + actylglutmt | mitochondrion | - | - | - Closed in the default model.
PHNYALA_M | glu + phnypyr ⇌ phnyala + oxoglut | mitochondrion | - | - | -
Malate/2-oxoglutarate antiporter | mal [cytosol] + oxoglut [mitochondrion] ⇌ mal [mitochondrion] + oxoglut [cytosol] | several | - | - | -
NADPMDH | NADPH + oxaloacet + H+ ⇌ mal + NADP+ | mitochondrion | - | - | - Closed in the default model.
malate transport by sodium ion symport | mal [cytosol] + Phosphate [mitochondrion] ⇌ mal [mitochondrion] + Phosphate [cytosol] | several | - | - | -
Citrate/malate shuttle | cit [cytosol] + mal [mitochondrion] ⇌ cit [mitochondrion] + mal [cytosol] | several | - | - | -
T_MAL_OAA_MC | mal [cytosol] + oxaloacet [mitochondrion] ⇌ mal [mitochondrion] + oxaloacet [cytosol] | several | - | - | -
T_MAL_PI | mal [cytosol] + Phosphate [mitochondrion] ⇌ mal [mitochondrion] + Phosphate [cytosol] | several | - | - | -
EX_MAL_XM | mal [compartment x] ⇌ mal [mitochondrion] | several | - | - | -
T_OXALOACET_CP | oxaloacet [compartment p] + Phosphate [cytosol] ⇌ oxaloacet [cytosol] + Phosphate [compartment p] | several | - | - | -
T_OAA_MC | oxaloacet [cytosol] ⇌ oxaloacet [mitochondrion] | several | - | - | -
EX_OAA_XM | oxaloacet [compartment x] ⇌ oxaloacet [mitochondrion] | several | - | - | -
alanine transaminase | pyr + glu ⇌ ala + oxoglut | cytosol | - | - | -
T_ALA_CM | ala [cytosol] ⇌ ala [mitochondrion] | several | - | - | -
AGAT2 | pyr + ser ⇌ ala + hpyr | mitochondrion | - | - | -
T_ALA_MC | ala [mitochondrion] + ATP C10H12N5O13P3 [cytosol] → ala [cytosol] + ADP C10H12N5O10P2 [cytosol] + Phosphate [cytosol] | several | - | - | - Closed in the default model.
HPR | hpyr + NADH + H+ → NAD+ + glyt | mitochondrion | - | - | -
glycerate transport | glyt [mitochondrion] ⇌ glyt [cytosol] | several | - | - | -
glycerate transport | glyt [compartment p] ⇌ glyt [cytosol] | several | - | - | -
glutamate dehydrogenase | oxoglut + Ammonia + NADH + 2 H+ → glu + H2O + NAD+ | cytosol | - | - | -
TYRAT | meth2o + glu → met + oxoglut | cytosol | - | - | -
glutamate dehydrogenase | oxoglut + Ammonia + NADPH + 2 H+ → glu + H2O + NADP+ | cytosol | - | - | -
PHNYALA | glu + phnypyr ⇌ phnyala + oxoglut | cytosol | - | - | -
D-3-phosphoglycerate dehydrogenase | hydrxglut + NAD+ ⇌ oxoglut + NADH + H+ | cytosol | - | - | -
histidinol-phosphate aminotransferase | imacetp + glu ⇌ lhisolp + oxoglut | cytosol | - | - | -
L-Histidinol-phosphate phosphohydrolase | lhisolp + H2O → histol + Phosphate | cytosol | - | - | -
glutamine amidotransferase / cyclase | phosphribuformp + gln ⇌ deig3p + 5-Amino-1-(5-Phospho-D-ribosyl)imidazole-4-carboxamide + glu | cytosol | - | - | -
imidazoleglycerol-phosphate dehydratase | deig3p → imacetp + H2O | cytosol | - | - | -
glutamate synthase | gln + oxoglut + NADH + H+ → 2 glu + NAD+ | mitochondrion | - | - | -
glutamate synthase | oxoglut + gln + H+ + NADPH → 2 glu + NADP+ | mitochondrion | - | - | -
aldehyde dehydrogenase | p5c + NAD+ + 2 H2O → glu + NADH + H+ | mitochondrion | - | - | -
homoserine O-acetyltransferase | homos + acca → acethomser + CoA | cytosol | - | - | -
cysteine synthase | acetser + h2s → cys + acet | cytosol | 4.2.1.22 | - | -
T_H2S_CP | h2s [cytosol] ⇌ h2s [compartment p] | several | - | - | -
CYSTS_P | acetser + h2s → cys + acet | compartment p | - | - | -
OROT | dhydrrt + O2 ⇌ h2s + orot | compartment p | - | - | -
T_OROT_CP | orot [cytosol] ⇌ orot [compartment p] | several | - | - | -
T_PYR_PC | pyr [compartment p] + H+ [compartment p] ⇌ pyr [cytosol] + H+ [cytosol] | several | - | - | -
Pyruvate transport | pyr [cytosol] ⇌ pyr [mitochondrion] | several | - | - | -
PDH_M2 | pyr + thpp → hethpp + CO2 | mitochondrion | - | - | -
PDH_M3 | lipoE + hethpp → aclipoE + thpp + H+ | mitochondrion | - | - | -
overall reaction | pyr + CoA + NAD+ → acca + CO2 + NADH + H+ | mitochondrion | - | - | - Closed in the default model.
phosphate acetyltransferase | Phosphate + acca ⇌ CoA + acetylp | mitochondrion | - | - | -
EX_ACCA_XM | acca [compartment x] ⇌ acca [mitochondrion] | several | - | - | -
Pyruvate transport | pyr [cytosol] + oh [mitochondrion] ⇌ pyr [mitochondrion] + oh [cytosol] | several | - | - | -
PYRFORM | pyr + CoA → acca + form | cytosol | - | - | -
T_FORM_CM | form [mitochondrion] ⇌ form [cytosol] | several | - | - | -
MTHFDIL | thf + form + ATP C10H12N5O13P3 ⇌ ADP C10H12N5O10P2 + Phosphate + fthf | cytosol | - | - | -
HQUIN | form + quin ⇌ CO2 + hquin | cytosol | - | - | - Closed in the default model.
EX_quin | quin ⇌ hquin | cytosol | - | - | -
glucinase | ATP C10H12N5O13P3 + glc → ADP C10H12N5O10P2 + g6p | cytosol | - | - | -
T_G6P_PC | g6p [compartment p] + Phosphate [cytosol] ⇌ g6p [cytosol] + Phosphate [compartment p] | several | - | - | -
CO2 transport | CO2 [cytosol] ⇌ CO2 [compartment p] | several | - | - | -
T_PPI_CP | Diphosphate [compartment p] + H+ [compartment p] → Diphosphate [cytosol] + H+ [cytosol] | several | - | - | -
ADP/ATP transporter, NTT1 | ADP C10H12N5O10P2 [compartment p] + Phosphate [compartment p] + ATP C10H12N5O13P3 [cytosol] ⇌ Phosphate [cytosol] + ADP C10H12N5O10P2 [cytosol] + ATP C10H12N5O13P3 [compartment p] | several | - | - | -
T_G1P_PC | g1p [compartment p] + Phosphate [cytosol] ⇌ g1p [cytosol] + Phosphate [compartment p] | several | - | - | -
T_F6P_PC | f6p [compartment p] + Phosphate [cytosol] ⇌ f6p [cytosol] + Phosphate [compartment p] | several | - | - | -
phosphoglucomutase | r1p ⇌ r5p | compartment p | - | - | -
glyceraldehyde-3-phosphate transport | g3p [compartment p] + Phosphate [cytosol] ⇌ g3p [cytosol] + Phosphate [compartment p] | several | - | - | -
triose-phosphate isomerase | g3p ⇌ gp | cytosol | 5.3.1.1 | - | -
aldolase | e4p + gp ⇌ sh17bp | cytosol | - | - | -
sedoheptulose 1,7-bisphosphatase | sh17bp + H2O → s7p + Phosphate | cytosol | 3.1.3.11, 3.1.3.37 | - | -
T_GP | gp [mitochondrion] + Phosphate [cytosol] ⇌ gp [cytosol] + Phosphate [mitochondrion] | several | - | - | -
tryptophan synthase | indgp ⇌ ind + g3p | cytosol | - | - | -
phosphoenolpyruvate/phosphate antiporter | pep [compartment p] + Phosphate [cytosol] ⇌ pep [cytosol] + Phosphate [compartment p] | several | - | - | -
GTPPYR | GDP C10H12N5O11P2 + pep + 2 H+ → GTP C10H12N5O14P3 + pyr | cytosol | - | - | -
PGP | pglyct + H2O → glyct + Phosphate | compartment p | - | - | -
glycolate transport | glyct [compartment p] ⇌ glyct [cytosol] | several | - | - | -
glycolate transport | glyct [cytosol] ⇌ glyct [compartment x] | several | - | - | -
glycolate transport | glyct [cytosol] ⇌ glyct [mitochondrion] | several | - | - | -
GOX2 | glyct + O2 → glyx + h2o2 | mitochondrion | - | - | -
T_GLYX_CM | glyx [cytosol] ⇌ glyx [mitochondrion] | several | - | - | -
T_NH3_CP | Ammonia [cytosol] ⇌ Ammonia [compartment p] | several | - | - | -
DHLADH | dilipo + NAD+ ⇌ lipo + NADH + H+ | compartment p | - | - | -
2-oxoadipate dehydrogenase complex | oxad + CoA + NAD+ ⇌ glucoa + CO2 + NADH + H+ | compartment p | - | - | -
T_THF_PC | thf [cytosol] ⇌ thf [compartment p] | several | - | - | -
T_COA_CP | CoA [cytosol] ⇌ CoA [compartment p] | several | - | - | -
T_DAG12 | dag12 [compartment p] ⇌ dag12 [cytosol] | several | - | - | -
T_TRNAGLU | TRNA (Glu) [cytosol] ⇌ TRNA (Glu) [compartment p] | several | - | - | -
T_MG2 | mg2 [cytosol] ⇌ mg2 [compartment p] | several | - | - | -
S-Adenosyl-L-homocysteine transfer | S-Adenosyl-L-homocysteine [compartment p] ⇌ S-Adenosyl-L-homocysteine [cytosol] | several | - | - | -
AHCY | S-Adenosyl-L-homocysteine + H2O → aden + homocys | cytosol | - | - | -
PUNPI | aden + Phosphate ⇌ adenine + r1p | cytosol | - | - | -
A | a + Phosphate ⇌ adenine + dr1p | cytosol | - | - | -
APRT | AMP C10H12N5O7P + Diphosphate ⇌ adenine + prpp | cytosol | - | - | -
ADENINE | AMP C10H12N5O7P + Diphosphate ⇌ adenine + prpp | cytosol | - | - | -
APRTG | GMP C10H12N5O8P + Diphosphate ⇌ guan + prpp | cytosol | - | - | -
GUANS | guans + Phosphate ⇌ guan + r1p | cytosol | - | - | -
G | g + Phosphate ⇌ guan + dr1p | cytosol | - | - | -
U | u + Phosphate ⇌ urac + dr1p | cytosol | - | - | -
GUAN | GMP C10H12N5O8P + Diphosphate ⇌ guan + prpp | cytosol | - | - | -
HYPOX | IMP C10H11N4O8P + Diphosphate ⇌ hypox + prpp | cytosol | - | - | -
XANTH | xmp + Diphosphate ⇌ xanth + prpp | cytosol | - | - | -
anthranilate phosphoribosyltransferase | anthr + prpp ⇌ n5pra + Diphosphate | cytosol | - | - | -
PRA isomerase | n5pra ⇌ cdrp | cytosol | - | - | -
indole 3 glycerol phosphate synthase | cdrp ⇌ CO2 + H2O + indgp | cytosol | - | - | -
tryptophan synthase | indgp + ser → g3p + H2O + trp | cytosol | - | - | -
TRPDEG | trp + H2O → Ammonia + ind + pyr + H+ | cytosol | - | - | -
ATP phosphoribosyltransferase | ATP C10H12N5O13P3 + prpp ⇌ phosphribatp + Diphosphate | cytosol | - | - | -
phosphoribosyl-ATP diphosphatase | phosphribatp + H2O ⇌ phosphribamp + Diphosphate | cytosol | - | - | -
phosphoribosyl-AMP cyclohydrolase | phosphribamp + H2O ⇌ phosphformp | cytosol | - | - | -
phosphoribosylformimino-5-aminoimidazole carboxamide ribotide isomerase | phosphformp ⇌ phosphribuformp | cytosol | - | - | -
INOS | aden + H2O → Ammonia + inos | cytosol | - | - | -
adenosine kinase | aden + ATP C10H12N5O13P3 → ADP C10H12N5O10P2 + AMP C10H12N5O7P | cytosol | - | - | -
T_CTP_CP | CTP C9H12N3O14P3 [cytosol] ⇌ CTP C9H12N3O14P3 [compartment p] | several | - | - | -
T_CMP_CP | CMP C9H12N3O8P [cytosol] ⇌ CMP C9H12N3O8P [compartment p] | several | - | - | -
T_GGDP_CP | ggdp [cytosol] ⇌ ggdp [compartment p] | several | - | - | -
TUFA_P | GTP C10H12N5O14P3 + H2O ⇌ GDP C10H12N5O11P2 + Phosphate + H+ | compartment p | - | - | - Closed in the default model.
TUFA | GTP C10H12N5O14P3 + H2O ⇌ GDP C10H12N5O11P2 + Phosphate + H+ | cytosol | - | - | - Closed in the default model.
GLYL3P | glyl3p [cytosol] + q [mitochondrion] → gp [cytosol] + qh2 [mitochondrion] | several | - | - | -
phosphate transport, symport, mitochondrial | 2 H+ [cytosol] + Phosphate [cytosol] ⇌ 2 H+ [mitochondrion] + Phosphate [mitochondrion] | several | - | - | - Closed in the default model.
CO2 exchange | CO2 [cytosol] ⇌ CO2 [mitochondrion] | several | - | - | -
ATP synthase, F type | ADP C10H12N5O10P2 [mitochondrion] + Phosphate [mitochondrion] + 3 H+ [cytosol] → ATP C10H12N5O13P3 [mitochondrion] + H2O [mitochondrion] + 2 H+ [mitochondrion] | several | - | - | -
NADH transhydrogenase | NADPH + NAD+ ⇌ NADP+ + NADH | mitochondrion | - | - | - Closed in the default model.
ADP/ATP transporter, mitochondrial | ADP C10H12N5O10P2 [cytosol] + ATP C10H12N5O13P3 [mitochondrion] ⇌ ADP C10H12N5O10P2 [mitochondrion] + ATP C10H12N5O13P3 [cytosol] | several | - | - | -
6-Phosphogluconate transfer | p6gluc [cytosol] → p6gluc [mitochondrion] | several | - | - | -
Fusion protein | g3p ⇌ gp | mitochondrion | - | - | -
NAD kinase, mitochondrial | ATP C10H12N5O13P3 + NAD+ ⇌ ADP C10H12N5O10P2 + NADP+ | mitochondrion | - | - | -
OGDL | lipoE + cthpp → thpp + sdilipoE + H+ | mitochondrion | - | - | -
TUFA_M | GTP C10H12N5O14P3 + H2O → GDP C10H12N5O11P2 + Phosphate | mitochondrion | - | - | -
nucleoside diphosphinase | GDP C10H12N5O11P2 + ATP C10H12N5O13P3 → GTP C10H12N5O14P3 + ADP C10H12N5O10P2 | mitochondrion | - | - | -
nucleoside diphosphinase | DGDP C10H12N5O10P2 + ATP C10H12N5O13P3 → DGTP C10H12N5O13P3 + ADP C10H12N5O10P2 | mitochondrion | - | - | -
nucleoside diphosphinase | DADP C10H12N5O9P2 + ATP C10H12N5O13P3 → DATP C10H12N5O12P3 + ADP C10H12N5O10P2 | mitochondrion | - | - | -
nucleoside diphosphinase | DUDP C9H11N2O11P2 + ATP C10H12N5O13P3 → DUTP C9H11N2O14P3 + ADP C10H12N5O10P2 | mitochondrion | - | - | -
nucleoside diphosphinase | DCDP C9H12N3O10P2 + ATP C10H12N5O13P3 → DCTP C9H12N3O13P3 + ADP C10H12N5O10P2 | mitochondrion | - | - | -
nucleoside diphosphinase | UDP C9H11N2O12P2 + ATP C10H12N5O13P3 → UTP C9H11N2O15P3 + ADP C10H12N5O10P2 | mitochondrion | - | - | -
nucleoside diphosphinase | CDP C9H12N3O11P2 + ATP C10H12N5O13P3 → CTP C9H12N3O14P3 + ADP C10H12N5O10P2 | mitochondrion | - | - | -
T_DUMP_CM | DUMP C9H11N2O8P [cytosol] ⇌ DUMP C9H11N2O8P [mitochondrion] | several | - | - | -
FTHF_M | 510mthf + H2O → fthf + H+ | mitochondrion | - | - | -
T_THF_CM | thf [cytosol] ⇌ thf [mitochondrion] | several | - | - | -
glycine decarboxylase t-protein | samdhlp + thf → dhlp + mthf + Ammonia | mitochondrion | - | - | -
T_MTHF_CM | mthf [cytosol] ⇌ mthf [mitochondrion] | several | - | - | -
T_DHDF_CM | dhdf [cytosol] ⇌ dhdf [mitochondrion] | several | - | - | -
T_DHDF_CP | dhdf [cytosol] ⇌ dhdf [compartment p] | several | - | - | -
T_ORN_M | orn [cytosol] ⇌ orn [mitochondrion] | several | - | - | -
T_CARBMYLP | carbmylp [mitochondrion] ⇌ carbmylp [cytosol] | several | - | - | -
ARCA | arg + H2O → Ammonia + citl | mitochondrion | - | - | -
T_CITL_MC | citl [mitochondrion] ⇌ citl [cytosol] | several | - | - | -
T_ARG_CM | arg [mitochondrion] ⇌ arg [cytosol] | several | - | - | -
T_SER_CM | ser [mitochondrion] ⇌ ser [cytosol] | several | - | - | -
T_SER_CP | ser [cytosol] + ATP C10H12N5O13P3 [cytosol] → ser [compartment p] + ADP C10H12N5O10P2 [cytosol] + Phosphate [cytosol] | several | - | - | -
T_SER_PC | ser [compartment p] + ATP C10H12N5O13P3 [cytosol] → ser [cytosol] + ADP C10H12N5O10P2 [cytosol] + Phosphate [cytosol] | several | - | - | -
Neutral amino acid transport | gly [mitochondrion] ⇌ gly [cytosol] | several | - | - | -
DAO | gly + H2O + O2 → glyx + Ammonia + h2o2 | cytosol | - | - | -
T_GLYX_CX | glyx [cytosol] ⇌ glyx [compartment x] | several | - | - | -
MLS | acca + glyx + H2O → mal + CoA + H+ | compartment x | - | - | -
T_GLYX_CP | glyx [cytosol] ⇌ glyx [compartment p] | several | - | - | -
T_GLY_CP | gly [cytosol] + ATP C10H12N5O13P3 [cytosol] → gly [compartment p] + ADP C10H12N5O10P2 [cytosol] | several | - | - | -
T_GLY_PC | gly [compartment p] + ATP C10H12N5O13P3 [cytosol] → gly [cytosol] + ADP C10H12N5O10P2 [cytosol] | several | - | - | -
Neutral amino acid transport | pro [mitochondrion] ⇌ pro [cytosol] | several | - | - | -
Neutral amino acid transport | val [mitochondrion] ⇌ val [cytosol] | several | - | - | -
T_COA_CM | CoA [cytosol] ⇌ CoA [mitochondrion] | several | - | - | -
NADP phosphatase | H2O + NADP+ → NAD+ + Phosphate | mitochondrion | - | - | -
NADP phosphatase | H2O + NADP+ → NAD+ + Phosphate | cytosol | - | - | -
water exchange | H2O [cytosol] ⇌ H2O [mitochondrion] | several | - | - | -
ATP-citrate lyase | cit + ATP C10H12N5O13P3 + CoA → oxaloacet + acca + Phosphate + ADP C10H12N5O10P2 + H+ | cytosol | - | - | -
PGP_C | pglyct + H2O → glyct + Phosphate | cytosol | - | - | -
EX_COA_XM | CoA [compartment x] ⇌ CoA [mitochondrion] | several | - | - | -
isocitrate lyase | isocit → suc + glyx | compartment x | 4.1.3.1 | - | -
T_NH3_CM | Ammonia [cytosol] ⇌ Ammonia [mitochondrion] | several | - | - | -
T_P5C | p5c [cytosol] ⇌ p5c [compartment p] | several | - | - | -
P5C | glu5 ⇌ p5c + H2O | compartment p | - | - | -
ADEN | H2O + AMP C10H12N5O7P → aden + Phosphate | cytosol | - | - | -
DAMP | a + Phosphate ⇌ DAMP C10H12N5O6P + H2O | cytosol | - | - | -
aspartate-semialdehyde dehydrogenase | aspphos + NADPH + H+ → semiald + Phosphate + NADP+ | cytosol | - | - | -
bifunctional aspartinase / homoserine dehydrogenase 1 | semiald + NADH + H+ → homos + NAD+ | cytosol | - | - | -
T_HOMOS | homos [cytosol] ⇌ homos [compartment p] | several | - | - | -
Homoserine kinase | ATP C10H12N5O13P3 + homos → ADP C10H12N5O10P2 + plhomos | cytosol | 2.7.1.39 | - | -
SUCHOM_1 | homos + Succinyl-CoA → CoA + suchom | cytosol | - | - | -
T_SUCHOM_MC | suchom [cytosol] ⇌ suchom [mitochondrion] | several | - | - | -
bifunctional aspartinase / homoserine dhd 1 | semiald + NADPH + H+ → homos + NADP+ | cytosol | - | - | -
HSD_P | semiald + NADH + H+ → homos + NAD+ | compartment p | - | - | -
HSD1_P | semiald + NADPH + H+ → homos + NADP+ | compartment p | - | - | -
D-3-phosphoglycerate dehydrogenase | gly3p + NAD+ ⇌ NADH + H+ + 3phpyr | cytosol | - | - | -
D-3-phosphoglycerate dehydrogenase | gly3p + NAD+ ⇌ NADH + H+ + 3phpyr | mitochondrion | - | - | -
D-3-phosphoglycerate dehydrogenase | gly3p + NAD+ ⇌ NADH + H+ + 3phpyr | compartment p | - | - | -
SULFA | sulf + ATP C10H12N5O13P3 → Diphosphate + asulf | cytosol | - | - | -
SULFA2 | asulf + ATP C10H12N5O13P3 → paps + ADP C10H12N5O10P2 + 2 H+ | cytosol | - | - | -
SULFRED | paps + thrdx → thrdxdis + sulft + pap | cytosol | - | - | -
Phosphatidate phosphatase | pap + H2O ⇌ AMP C10H12N5O7P + Phosphate | cytosol | - | - | -
T_SULFT | sulft [cytosol] ⇌ sulft [compartment p] | several | - | - | -
H2SFODX | sulft + 6 rfdx + 6 H+ → h2s + 6 ofdx + 3 H2O | compartment p | - | - | -
Photosystem I (plastocyanin) | ofdx [compartment p] + 2 rpc [thylakoid lumen] + 2 Light [thylakoid lumen] + 2 H+ [thylakoid lumen] → rfdx [compartment p] + 2 opc [thylakoid lumen] | several | - | - | -
cytochrome b6/f complex | 2 H+ [compartment p] + 2 opc [thylakoid lumen] + pqh2 [thylakoid lumen] → 4 H+ [thylakoid lumen] + 2 rpc [thylakoid lumen] + pq [thylakoid lumen] | several | - | - | -
Photosystem II | 2 Light + H2O + pq → 0.5 O2 + pqh2 | thylakoid lumen | - | - | -
Cyclic electron flow | rfdx [compartment p] + 2 H+ [compartment p] + 2 opc [thylakoid lumen] → ofdx [compartment p] + 4 H+ [thylakoid lumen] + 2 rpc [thylakoid lumen] | several | - | - | -
ferredoxin---NADP+ reductase | rfdx + NADP+ ⇌ ofdx + NADPH + H+ | compartment p | - | - | -
THRDXPATH | thrdxdis + NADPH + H+ → thrdx + NADP+ | cytosol | - | - | -
DUTP | UTP C9H11N2O15P3 + thrdx ⇌ thrdxdis + DUTP C9H11N2O14P3 + H2O | cytosol | - | - | -
DCTP | CTP C9H12N3O14P3 + thrdx ⇌ thrdxdis + DCTP C9H12N3O13P3 + H2O | cytosol | - | - | -
DUTPP | DCTP C9H12N3O13P3 + H2O → Ammonia + DUTP C9H11N2O14P3 | cytosol | - | - | -
DNA | 0.2555 DTTP C10H13N2O14P3 + 0.2555 DATP C10H12N5O12P3 + 0.2445 DGTP C10H12N5O13P3 + 0.2445 DCTP C9H12N3O13P3 → DNA | cytosol | - | - | -
APROA | sprn + O2 + H2O → sper + 3 Aminopropanal C3H8NO + h2o2 | mitochondrion | - | - | -
3-dehydroquinate synthase | d3da → dhdq + Phosphate | cytosol | - | - | -
DHQase | dhdq ⇌ dhdsk + H2O | cytosol | - | - | -
shikimate dehydrogenase | NADPH + H+ + dhdsk ⇌ shik + NADP+ | cytosol | - | - | -
shikimate kinase | ATP C10H12N5O13P3 + shik → ADP C10H12N5O10P2 + shik3p | cytosol | - | - | -
3-dehydroquinate synthase | d3da → dhdq + Phosphate | cytosol | - | - | -
chorismate synthase | c3pshik → chor + Phosphate | cytosol | - | - | -
chorismate mutase | chor ⇌ prephte | cytosol | 5.4.99.5 | - | -
prephenate dehydratase | prephte ⇌ phnypyr + H2O + CO2 | cytosol | - | - | -
chorismate lyase | chor + gln → anthr + pyr + glu | cytosol | - | - | -
chorismate lyase | chor + Ammonia → anthr + pyr + H2O | cytosol | - | - | -
ferredoxin---NADP+ reductase | rfdx + NADP+ ⇌ ofdx + NADPH | cytosol | - | - | -
T_UDPGLC_CP | udpglc [cytosol] ⇌ udpglc [compartment p] | several | - | - | -
UGP2 | UTP C9H11N2O15P3 + g1p ⇌ Diphosphate + udpglc | compartment p | - | - | -
FORM | GTP C10H12N5O14P3 + H2O → form + dhntp | cytosol | - | - | -
PTHT | dhntp → ptht + pppi | cytosol | - | - | -
PPPI | H2O + pppi → Phosphate + Diphosphate | cytosol | - | - | -
FOL1 | dhn → hmdh + gald | cytosol | - | - | -
2-amino-4-hydroxy-6-hydroxymethyldihydropteridine diphosphokinase | ATP C10H12N5O13P3 + hmdh → AMP C10H12N5O7P + dhnpp | cytosol | - | - | -
FOROX | shglut → for + glut | cytosol | - | - | -
FOROX1 | for + thf + 2 H+ → mthf + H2O | cytosol | - | - | -
5MTHF | 2 rfdx + mthf + 2 H+ → 2 ofdx + 5-Methyltetrahydrofolate | cytosol | - | - | -
510MTHF1 | NADP+ + mthf → NADPH + 510mthf | cytosol | - | - | -
FTHF | 510mthf + H2O → fthf | cytosol | - | - | -
SFGLUT | shglut + NADP+ → sfglut + NADPH | cytosol | - | - | -
formaldehyde oxidation II (glutathione-dependent) | sfglut + H2O → form + glut | cytosol | - | - | -
SFGLUT1 | shglut + NAD+ → sfglut + NADH | cytosol | - | - | -
T_OROT_CM | orot [cytosol] ⇌ orot [mitochondrion] | several | - | - | -
DTMPR | thym + ATP C10H12N5O13P3 → ADP C10H12N5O10P2 + DTMP C10H13N2O8P | cytosol | - | - | -
T_DTMP_CM | DTMP C10H13N2O8P [cytosol] ⇌ DTMP C10H13N2O8P [mitochondrion] | several | - | - | -
T_UTP_PC | UTP C9H11N2O15P3 [cytosol] ⇌ UTP C9H11N2O15P3 [compartment p] | several | - | - | -
1,3-beta-glucan synthase | udpglc → 13bdg + UDP C9H11N2O12P2 | cytosol | - | - | -
13BDGN1 | udpglc + 13bdg → 13bdgn1 + UDP C9H11N2O12P2 | cytosol | - | - | -
13BDGN2 | udpglc + 13bdgn1 → 13bdgn2 + UDP C9H11N2O12P2 | cytosol | - | - | -
13BDGN3 | udpglc + 13bdgn2 → 13bdgn3 + UDP C9H11N2O12P2 | cytosol | - | - | -
13BDGN4 | udpglc + 13bdgn3 → 13bdgn4 + UDP C9H11N2O12P2 | cytosol | - | - | -
13BDGN5 | udpglc + 13bdgn4 → 13bdgn5 + UDP C9H11N2O12P2 | cytosol | - | - | -
T_UDP_CP | UDP C9H11N2O12P2 [cytosol] ⇌ UDP C9H11N2O12P2 [compartment p] + H+ [compartment p] | several | - | - | -
RNA | 0.19 UTP C9H11N2O15P3 + 0.19 ATP C10H12N5O13P3 + 0.31 GTP C10H12N5O14P3 + 0.31 CTP C9H12N3O14P3 → rna | cytosol | - | - | -
Lipids | 0.14 tag [compartment p] + 0.1 sqdg [cytosol] + 0.02 ppc [cytosol] + 0.18 mgdg [cytosol] + 0.07 dgdg [cytosol] → lipid [cytosol] | several | - | - | -
T_GLN_CP | gln [cytosol] + ATP C10H12N5O13P3 [cytosol] → gln [compartment p] + ADP C10H12N5O10P2 [cytosol] + Phosphate [cytosol] | several | - | - | -
T_GLN_PC | gln [compartment p] + ATP C10H12N5O13P3 [cytosol] → gln [cytosol] + ADP C10H12N5O10P2 [cytosol] + Phosphate [cytosol] | several | - | - | -
T_GLN_CM | gln [cytosol] ⇌ gln [mitochondrion] | several | - | - | -
T_GLN_MC | gln [mitochondrion] + ATP C10H12N5O13P3 [cytosol] → gln [cytosol] + ADP C10H12N5O10P2 [cytosol] + Phosphate [cytosol] | several | - | - | - Closed in the default model.
DLDH_P | dilipoE + NAD+ ⇌ NADH + H+ + lipoE | compartment p | - | - | -
PDH_P | pyr + lipoE ⇌ aclipoE + CO2 | compartment p | - | - | - Closed in the default model.
DILIPOAT_P | CoA + aclipoE → acca + dilipoE | compartment p | - | - | -
cytochrome c oxidase, mitochondrial | 2 Ferrocytochrome c C42H53FeN8O6S2 [mitochondrion] + 4 H+ [mitochondrion] + 0.5 O2 [mitochondrion] → 2 Ferricytochrome c C42H52FeN8O6S2 [mitochondrion] + H2O [mitochondrion] + 2 H+ [cytosol] | several | - | - | -
NADPH ferrihemoprotein reductase | NADPH + 2 Ferricytochrome c C42H52FeN8O6S2 ⇌ NADP+ + 2 Ferrocytochrome c C42H53FeN8O6S2 | mitochondrion | - | - | - Closed in the default model.
CYTC | h2o2 + 2 Ferrocytochrome c C42H53FeN8O6S2 ⇌ 2 Ferricytochrome c C42H52FeN8O6S2 + 2 H2O | mitochondrion | - | - | - Closed in the default model.
T_TYR_PC | tyr [compartment p] + ATP C10H12N5O13P3 [cytosol] → tyr [cytosol] + ADP C10H12N5O10P2 [cytosol] + Phosphate [cytosol] | several | - | - | -
T_TYR_CP | tyr [cytosol] + ATP C10H12N5O13P3 [cytosol] → tyr [compartment p] + ADP C10H12N5O10P2 [cytosol] + Phosphate [cytosol] | several | - | - | -